estrone 3-sulfate(out) + succinate(in) = estrone 3-sulfate(in) + succinate(out)
Rhea reaction RHEA:72367

Participants:
- estrone 3-sulfate [estrone 3-sulfate(1−)] (outside): CHEBI:60050; formula C18H21O5S, charge -1; SMILES C[C@]12CC[C@@H]3c4ccc(OS(=O)(=O)[O-])cc4CC[C@H]3[C@@H]1CCC2=O
- succinate [succinate(2−)] (inside): CHEBI:30031; formula C4H4O4, charge -2; SMILES O=C([O-])CCC(=O)[O-]
- estrone 3-sulfate [estrone 3-sulfate(1−)] (inside): CHEBI:60050; formula C18H21O5S, charge -1; SMILES C[C@]12CC[C@@H]3c4ccc(OS(=O)(=O)[O-])cc4CC[C@H]3[C@@H]1CCC2=O
- succinate [succinate(2−)] (outside): CHEBI:30031; formula C4H4O4, charge -2; SMILES O=C([O-])CCC(=O)[O-]
Reaction SMILES (left to right): [H][C@@]12CCC3=C(C=CC(OS(=O)(=O)[O-])=C3)[C@@]1([H])CC[C@]1(C)C(=O)CC[C@@]21[H].O=C([O-])CCC(=O)[O-]>>[H][C@@]12CCC3=C(C=CC(OS(=O)(=O)[O-])=C3)[C@@]1([H])CC[C@]1(C)C(=O)CC[C@@]21[H].O=C([O-])CCC(=O)[O-]
Status: approved, transport across a membrane, chemically balanced.
Specific form of: estrone 3-sulfate(out) + a dicarboxylate(in) = estrone 3-sulfate(in) + a dicarboxylate(out) (RHEA:72447)

Literature: PMID:16079298
